Pathway figure: NGF is synthesized from the precursor, pro-NGF
Paper: Low-Molecular-Weight NGF Mimetic Corrects the Cognitive Deficit and Depression-like Behavior in Experimental Diabetes. R. U. Ostrovskaya, et al. Acta Naturae. 2017 Apr-Jun;9(2):94-102. PMC5509006, F3
Candidate Homo sapiens genes, from OCR of the figure and alias matching: NGFR, NTRK1, NGF

Caption: NGF is synthesized from the precursor, pro-NGF. NGF binds to the TrkA receptor and this interaction induces the activation of the signaling pathway of β-cell survival. Diabetes-induced hyperglycemia is known to cause the oxidative stress that decreases protease activity, thus provoking pro-NGF accumulation resulting in β-cell apoptosis (modified from [, ])
